MNXR171114: reaction in the MetaNetX namespace

Reaction: N-terminal glycyl-L-lysyl-L-glutamyl-[protein] (MNXM1091038) + S-adenosyl-L-methionine (MNXM1363767) = N-terminal N-methyl-glycyl-L-lysyl-L-glutamyl-[protein] (MNXM1091039) + S-adenosyl-L-homocysteine (MNXM1102167)
Not balanced or not checked.
Compounds:
- N-terminal glycyl-L-lysyl-L-glutamyl-[protein] (MNXM1091038; rheaG:15140)
- S-adenosyl-L-methionine (MNXM1363767; chebi:59789), C15H23N6O5S, charge 1, SMILES C[S+](CC[C@H]([NH3+])C(=O)[O-])C[C@H]1O[C@@H](N2C=NC3=C2N=CN=C3N)[C@H](O)[C@@H]1O
- N-terminal N-methyl-glycyl-L-lysyl-L-glutamyl-[protein] (MNXM1091039; rheaG:15141)
- S-adenosyl-L-homocysteine (MNXM1102167; chebi:57856), C14H20N6O5S, charge 0, SMILES NC1=NC=NC2=C1N=CN2[C@@H]1O[C@H](CSCC[C@H]([NH3+])C(=O)[O-])[C@@H](O)[C@H]1O

The same reaction in each source database:
- Rhea 58444: N-terminal glycyl-L-lysyl-L-glutamyl-[protein] + S-adenosyl-L-methionine = N-terminal N-methyl-glycyl-L-lysyl-L-glutamyl-[protein] + S-adenosyl-L-homocysteine + H(+)
